Pathway: 1,4-dihydroxy-2-naphthoate biosynthesis
Organism: Synechococcus sp. (strain WH7803)

Class: Quinol/quinone metabolism

Sub-pathway: 1,4-dihydroxy-2-naphthoate from chorismate
Step 2 of 7: 2-succinyl-5-enolpyruvyl-6-hydroxy-3-cyclohexene-1-carboxylate synthase, gene menD (SynWH7803_1021), UniProt A5GKI2, EC 2.2.1.9
  isochorismate + 2-oxoglutarate + H(+) = 5-enolpyruvoyl-6-hydroxy-2-succinyl-cyclohex-3-ene-1-carboxylate + CO2 [RHEA:25593]
  Cofactors: Mg(2+), Mn(2+), thiamine diphosphate
  Evidence for the pathway: by sequence model
Step 7 of 7: 1,4-dihydroxy-2-naphthoyl-CoA hydrolase, gene SynWH7803_2315, UniProt A5GP76, EC 3.1.2.28
  1,4-dihydroxy-2-naphthoyl-CoA + H2O = 1,4-dihydroxy-2-naphthoate + CoA + H(+) [RHEA:26309]
  Function: Catalyzes the hydrolysis of 1,4-dihydroxy-2-naphthoyl-CoA (DHNA-CoA) to 1,4-dihydroxy-2-naphthoate (DHNA), a reaction involved in phylloquinone (vitamin K1) biosynthesis.
  Evidence for the pathway: by sequence model
